Cannabinoid Receptor Antagonists
organism not stated, Comparative Toxicogenomics Database, MeSH D063387

Interactions in context:
- AM4113 inhibits the reaction [Cannabinoid Receptor Antagonists results in decreased activity of CNR1 protein] (PMID 26888056)
